Pathway figure: Synthesis of cell wall fragment 47
Paper: PMC2597805
